outer dense fiber protein 3
KEGG ortholog K25636
Symbol: ODF3

## Functional classification
KEGG Orthology (KO) > Brite Hierarchies > Protein families: signaling and cellular processes > Cilium and associated proteins
Cilium and associated proteins > Motile cilia and associated proteins > Sperm associated proteins

## Genes in model organisms
Homo sapiens (human): CIMAP1A, CIMAP1C, CIMAP1D, CIMAP1B
Mus musculus (house mouse): Cimap1c, Cimap1d, Cimap1a, Cimap1b
Rattus norvegicus (rat): Cimap1d, Cimap1c, Cimap1a, Cimap1b
Danio rerio (zebrafish): cimap1d, cimap1b, odf3l2a

## References
Egydio de Carvalho C et al. Molecular cloning and characterization of a complementary DNA encoding sperm tail protein SHIPPO 1. Biol Reprod 66:785-95 (2002) doi:10.1095/biolreprod66.3.785
